A KEGG ortholog group

## Reactions catalysed
* Inositol 1-phosphate + H2O <=> myo-Inositol + Orthophosphate (R01185)
* myo-Inositol 4-phosphate + H2O <=> myo-Inositol + Orthophosphate (R01186)
* 1D-myo-Inositol 3-phosphate + H2O <=> myo-Inositol + Orthophosphate (R01187)

## Pathways
* Streptomycin biosynthesis (map00521)
* Inositol phosphate metabolism (map00562)
* Metabolic pathways (map01100)
* Biosynthesis of secondary metabolites (map01110)
* Phosphatidylinositol signaling system (map04070)

## Modules
* Inositol phosphate metabolism, Ins(1,3,4,5)P4 => Ins(1,3,4)P3 => myo-inositol (M00131)

## Diseases
* Autosomal recessive intellectual developmental disorder (H00768)

## Functional classification
* Enzymes > 3. Hydrolases > 3.1  Acting on ester bonds > 3.1.3  Phosphoric-monoester hydrolases > 3.1.3.25  inositol-phosphate phosphatase

This ortholog is myo-inositol-1(or 4)-monophosphatase.
KEGG ortholog K01092
Symbol: IMPA, suhB
EC: 3.1.3.25

## Genes in model organisms
* Homo sapiens (human): IMPA1, IMPA2
* Mus musculus (house mouse): Impa2, Impa1
* Drosophila melanogaster (fruit fly): CG17026, CG17027, CG17028, CG17029, CG9389, CG9391
* Caenorhabditis elegans (nematode): ttx-7
* Saccharomyces cerevisiae (budding yeast): INM2, INM1
* Arabidopsis thaliana (thale cress): IMPL1
* Escherichia coli K-12 MG1655: suhB
* Bacillus subtilis subsp. subtilis 168: suhB
* Rattus norvegicus (rat): Impa2, Impa1
* Danio rerio (zebrafish): impa1, impa2
* Oryza sativa japonica (Japanese rice): 4328439
* Mycobacterium tuberculosis H37Rv: impA, suhB
* Pseudomonas aeruginosa PAO1: PA3818
* Synechocystis sp. PCC 6803: sll1329, suhB

## Cross-references
* COG: COG0483
* GO: 0008934

## References
* McAllister G et al. cDNA cloning of human and rat brain myo-inositol monophosphatase. Expression and characterization of the human recombinant enzyme. Biochem J 284 ( Pt 3):749-54 (1992) PMID:1377913
* Conklin PL et al. Arabidopsis thaliana VTC4 encodes L-galactose-1-P phosphatase, a plant ascorbic acid biosynthetic enzyme. J Biol Chem 281:15662-70 (2006) PMID:16595667 [A.thaliana]
* Stec B et al. MJ0109 is an enzyme that is both an inositol monophosphatase and the 'missing' archaeal fructose-1,6-bisphosphatase. Nat Struct Biol 7:1046-50 (2000) PMID:11062561 [M.jannaschii]
